RPS26P2 (Homo sapiens): relations recorded in Comparative Toxicogenomics Database

RPS26P2 is affected by chloropicrin [PMID 26352163]; isobutanol [PMID 29432896].